Organism: Mus musculus
Source: miRTarBase
Content: experimentally tested microRNA to target interactions; genes are those of the organism named

Repressed targets with strong evidence (2):
- Trp53 (transformation related protein 53): Luciferase reporter assay, Western blot; PMID 22451425
- Qrsl1 (glutaminyl-tRNA synthase (glutamine-hydrolyzing)-like 1): Luciferase reporter assay, Western blot (site CAGGUCACUACCUGUGCAAUG, GCGGAGAUCCGGUAUGCAUG); PMID 22451425

microRNA: hsa-miR-92a-3p
